Drug: Ferrous sulfate (USP)
KEGG drug D01725
Also called: Ferrous sulfate hydrate (JP19); Tetucur-S (TN)

Properties:
  Formula: SO4. 7H2O. Fe
  Exact mass: 277.9606
  Mol weight: 278.02

Efficacy:
  Anti-anemic, Hematinic, Supplement (iron)

Class:
  Blood modifier agent
  DG01694  Iron preparation

Classification:
  Anatomical Therapeutic Chemical (ATC) classification > B BLOOD AND BLOOD FORMING ORGANS > B03 ANTIANEMIC PREPARATIONS > B03A IRON PREPARATIONS > B03AA Iron bivalent, oral preparations > B03AA07 Ferrous sulfate
  Risk category of Japanese OTC drugs > Second-class OTC drugs > Inorganic and organic chemicals > Ferrous sulfate
  Drug groups > Blood modifier agent > DG01694  Iron preparation > DG00174  Ferrous sulfate
  Drugs listed in the Japanese Pharmacopoeia > Chemicals

Comment:
  ATC code: B03AA07
  Chemical structure group: DG00174
  Product (DG00174): D04172<JP>

Cross-references:
  CAS: 7782-63-0
  PubChem: 7848788
  ChEBI: 75836
  LigandBox: D01725
  J-GLOBAL: J99.098A
